Pathway figure: Metabolic reprogramming associated with immune cell activation engages the mevalonate pathway
Paper: Mevalonate metabolism governs cancer immune surveillance. Georg Gruenbacher, et al. Oncoimmunology. 2017;6(10):e1342917. PMC5665080, F2
Text mining of the figure suggests these Homo sapiens genes: FAS, ACLY, MTOR, SCAP

Caption: The metabolic reprogramming associated with immune cell activation engages the mevalonate pathway. Immune cell stimulation activates the PI3K-AKT-mTOR pathway and promotes uptake of glucose via glucose transporter (GLUT) proteins followed by glycolysis and oxidation of glucose-derived pyruvate in the mitochondrial tricarboxylic acid cycle (TCA) cycle, which drives oxidative phosphorylation (OXPHOS). Activated immune cells also export citrate to the cytosol, where it is converted back to acetyl-coenzyme A (acetyl-CoA) by ATP citrate lyase (ACLY). Cytosolic acetyl-CoA serves as a metabolic precursor not only for fatty acid (FA) synthesis and protein acetylation but also for mevalonate metabolism (the lipogenic pathways). mTOR signaling also leads to the activation of sterol regulatory element-binding proteins (SREBP), which are the main transcription factor for mevalonate pathway-associated genes in immune cells. In a feed-forward loop, enhanced mevalonate metabolism facilitates prenylation of Ras proteins and thus further enhances pathway activity. In an apparently futile cycle of concurrent synthesis and oxidation, de novo synthesized fatty acids (FA) are stored in the lysosome. Lysosomal acid lipase (LAL) catalyzes the release of these FA, which are shuttled into the mitochondria for ATP generation through ß-oxidation.
